Pathway figure: Salicylic acid induces vanillin synthesis through the phospholipid signaling pathway in Capsicum chinense cell cultures
Paper: Salicylic acid induces vanillin synthesis through the phospholipid signaling pathway in Capsicum chinense cell cultures. Beatriz A Rodas-Junco, et al. Plant Signal Behav. 2013 Oct;8(10):e26752. PMC4091082, F5

Caption: Figure 5. The conceptual model for salicylic acid role on vanillin synthesis involving phospholipid signaling pathway. (i) Salicylic acid can be sensed on or near the plasma membrane by a receptor and activate a signaling cascade through phospholipases (PLC and/or PLD) function. This is followed by the regulation of PAL enzymatic activity and increased vanillin content. (ii) In the presence of U73122 or neomycin (inhibitors of PLC signaling) the levels of DAG and Ins(1,4,5)P3 (second messengers), reduced which lead to modifications of intracellular Ca2+ levels that may affect the activity of PAL as well as the promoter of reduced vanillin production. (iii) The inhibitory function of 1-butanol on formation of PA could be affecting phosphorylation processes through the regulation of protein kinases activities that may be responding to PA levels. This event also could be affecting PAL activity following vanillin production. Therefore, response to SA resulting in the production of second messengers such as DAG, Ins(1,4,5)P3, and PA produced in phospholipid signaling pathway may be involved in regulating of PAL activity, and consequently vanillin production.
